Trehalose biosynthesis in Klebsiella pneumoniae subsp. pneumoniae (strain ATCC 700721 / MGH 78578)

Class: Glycan biosynthesis

Member: Trehalose-6-phosphate synthase, gene otsA (KPN78578_23570), UniProt A6TB47, EC 2.4.1.15
  D-glucose 6-phosphate + UDP-alpha-D-glucose = alpha,alpha-trehalose 6-phosphate + UDP + H(+) [RHEA:18889]
  Evidence for the pathway: by similarity
